MNXR163391: CDP-glycerol:4-O-[(2R)-1-glycerophospho]-N-acetyl-beta-D-mannosaminyl-(1->4)-N-acetyl-alpha-D-glucosaminyl-diphospho-ditrans,octacis-undecaprenol glycerophosphotransferase

Reaction: CMP (MNXM1103302) + 4-O-Di[(2R)-1-glycerophospho]-N-acetyl-beta-D-mannosaminyl-(1->4)-N-acetyl-alpha-D-glucosaminyl-diphospho-ditrans,octacis-undecaprenol (MNXM1368593) = 4-O-[(2R)-1-Glycerophospho]-N-acetyl-beta-D-mannosaminyl-(1->4)-N-acetyl-alpha-D-glucosaminyl-diphospho-ditrans,octacis-undecaprenol (MNXM166462) + CDP-glycerol (MNXM740148)
Mass and charge balanced.
Compounds:
- CMP (MNXM1103302; chebi:60377), C9H12N3O8P, charge -2, SMILES NC1=NC(=O)N([C@@H]2O[C@H](COP(=O)([O-])[O-])[C@@H](O)[C@H]2O)C=C1
- 4-O-Di[(2R)-1-glycerophospho]-N-acetyl-beta-D-mannosaminyl-(1->4)-N-acetyl-alpha-D-glucosaminyl-diphospho-ditrans,octacis-undecaprenol (MNXM1368593; keggC:C21502), C77H132N2O27P4, charge 0, SMILES CC(=O)N[C@@H]1[C@H](O[C@H]2[C@H](O)[C@@H](NC(C)=O)[C@@H](OP(=O)(O)OP(=O)(O)OC/C=C(/C)CC/C=C(/C)CC/C=C(/C)CC/C=C(/C)CC/C=C(/C)CC/C=C(/C)CC/C=C(/C)CC/C=C(/C)CC/C=C(\C)CC/C=C(\C)CCC=C(C)C)O[C@@H]2CO)O[C@H](CO)[C@@H](OP(=O)(O)OC[C@H](O)COP(=O)(O)OC[C@H](O)CO)[C@@H]1O
- 4-O-[(2R)-1-Glycerophospho]-N-acetyl-beta-D-mannosaminyl-(1->4)-N-acetyl-alpha-D-glucosaminyl-diphospho-ditrans,octacis-undecaprenol (MNXM166462; keggC:C21464), C74H125N2O22P3, charge 0, SMILES CC(=O)N[C@@H]1[C@H](O[C@H]2[C@H](O)[C@@H](NC(C)=O)[C@@H](OP(=O)(O)OP(=O)(O)OC/C=C(/C)CC/C=C(/C)CC/C=C(/C)CC/C=C(/C)CC/C=C(/C)CC/C=C(/C)CC/C=C(/C)CC/C=C(/C)CC/C=C(\C)CC/C=C(\C)CCC=C(C)C)O[C@@H]2CO)O[C@H](CO)[C@@H](OP(=O)(O)OC[C@H](O)CO)[C@@H]1O
- CDP-glycerol (MNXM740148; chebi:58311), C12H19N3O13P2, charge -2, SMILES NC1=NC(=O)N([C@@H]2O[C@H](COP(=O)([O-])OP(=O)([O-])OC[C@H](O)CO)[C@@H](O)[C@H]2O)C=C1
EC numbers: 2.7.8.45 (teichoic acid glycerol-phosphate transferase)

The same reaction in each source database:
- KEGG R11612 (CDP-glycerol:4-O-[(2R)-1-glycerophospho]-N-acetyl-beta-D-mannosaminyl-(1->4)-N-acetyl-alpha-D-glucosaminyl-diphospho-ditrans,octacis-undecaprenol glycerophosphotransferase): CDP-glycerol + 4-O-[(2R)-1-Glycerophospho]-N-acetyl-beta-D-mannosaminyl-(1->4)-N-acetyl-alpha-D-glucosaminyl-diphospho-ditrans,octacis-undecaprenol <=> CMP + 4-O-Di[(2R)-1-glycerophospho]-N-acetyl-beta-D-mannosaminyl-(1->4)-N-acetyl-alpha-D-glucosaminyl-diphospho-ditrans,octacis-undecaprenol
